# Klebsiella infection
KEGG disease H00301
Category: Bacterial infectious disease

Klebsiella is a gram-negative bacterium of Enterobacteriaceae, which has emerged as an important cause of hospital-acquired infections. Infections caused by extended-spectrum beta-lactamase (ESBL)-producing pathogens, particularly Klebsiella pneumoniae, are increasing. ESBL are plasmid-mediated enzymes and these plasmids also carry resistance genes to other antibiotics including aminoglycosides, chloramphenicol, sulfonamides, trimethoprim, and tetracycline. Thus, Gram-negative bacilli containing these plasmids are multidrug-resistant. Klebsiella pneumoniae can cause sepsis, conjunctivitis, urinary tract infections, and surgical site infections. Bloodstream infections with Klebsiella markedly increase the rates of treatment failure and death.

## Pathogens
Klebsiella pneumoniae
Klebsiella oxytoca
Klebsiella quasipneumoniae
Klebsiella aerogenes
Klebsiella quasivariicola
Klebsiella sp. WCHKl090001
Klebsiella pasteurii

## Classification
Human diseases in ICD-11 classification > 12 Diseases of the respiratory system > Lung infections > CA40  Pneumonia
Genome-based classification of infectious diseases > Bacterial infections > Infections caused by enterobacteria

## Cross-references
ICD-11: CA40.03
ICD-10: A49.8 B96.1 J15.0
MeSH: D007710

## References
Gupta N et al. Carbapenem-resistant Enterobacteriaceae: epidemiology and prevention. Clin Infect Dis 53:60-7 (2011) doi:10.1093/cid/cir202
Gupta A et al. Extended spectrum beta lactamase-producing Klebsiella pneumoniae infections: a review of the literature. J Perinatol 23:439-43 (2003) doi:10.1038/sj.jp.7210973
Tumbarello M et al. Bloodstream infections caused by extended-spectrum-beta-lactamase-producing Klebsiella pneumoniae: risk factors, molecular epidemiology, and clinical outcome. Antimicrob Agents Chemother 50:498-504 (2006) doi:10.1128/AAC.50.2.498-504.2006
Panhotra BR et al. Extended-spectrum beta-lactamase-producing Klebsiella pneumoniae hospital acquired bacteremia. Risk factors and clinical outcome. Saudi Med J 25:1871-6 (2004)
